# Troleandomycin Action Pathway (New) (SMP0122989, PW124332)

Organism: Bacteria
Category: Metabolite Pathway / Drug Action

## Description
Troleandomycin is a macrolide antibiotic used for the treatment of bacterial infections of the upper and lower respiratory tract such as tonsilitis, bronchitis, sinusitis and pneumonia. Troleandomycin targets the protein synthesis machinery in the bacterial cytoplasm to inhibit protein synthesis and prevent bacterial growth. Troleandomycin enters through the bacterial cell membrane through multidrug resistant protein 1 and binds to the bacterial ribosome. The bacterial ribosome consists of two subunits: the 50s and the 30s subunit. Troleandomycin binds to the 50s subunit and prevents translocation of the tRNA along the A, P and E sites of the ribosome. Translocation of amino acids from the acceptor site (A site) to the donor site (P site) is prevented and as a result, protein synthesis is halted. The bacterial cells are unable to generate proteins necessary for growth and duplication, therefore, growth of the bacteria is inhibited. Side effects from taking troleandomycin may include abdominal cramping and discomfort, nausea and vomiting, diarrhea, dizziness, fatigue, headache, vaginal yeast infection and allergic reactions including urticaria, skin rashes and anaphylaxis.

## Compounds and other labels in the diagram
Amino acids; Bacterial Ribosome; Protein; Troleandomycin

## References
PMID 15618713, PMID 2876781, PMID 1967175